Regulon: HisR regulon
Organism: Ruminococcus gnavus ATCC 29149
Source: RegPrecise 3
Regulator type: Transcription factor
Regulation mode: repressor
Size: 9 genes in 3 operons
Method: comparative genomics reconstruction; positions are relative to the first gene's start codon
Biological process: Histidine biosynthesis
Effector: Histidine
Regulator family: TrpR
Regulator locus tag: RUMGNA_03779
Regulog: HisR - Clostridia-3

Regulated operons:
- hisR. Site: AAATTTAGTGTGATAAAATG at -58 (score 5.4). Genes: hisR (RUMGNA_03779): Predicted histidine repressor, TrpR family.
- hisZ-hisG-hisD-hisB-hisIE. Site: TGTATTAGCATAGTAAAGTG at -37 (score 5.1). Genes: hisZ (RUMGNA_02473): ATP phosphoribosyltransferase regulatory subunit (EC 2.4.2.17); hisG (RUMGNA_02472): ATP phosphoribosyltransferase catalytic subunit (EC 2.4.2.17); hisD (RUMGNA_02471): Histidinol dehydrogenase (EC 1.1.1.23); hisB (RUMGNA_02470): Imidazoleglycerol-phosphate dehydratase (EC 4.2.1.19); hisIE (RUMGNA_02469): Phosphoribosyl-AMP cyclohydrolase (EC 3.5.4.19) / Phosphoribosyl-ATP pyrophosphatase (EC 3.6.1.31).
- hisX-hisY-hisZ. Site: CAGTTTAGTATAGTAAAGTG at -64 (score 5.5). Genes: hisX (RUMGNA_00302): Histidine ABC transporter, histidine-binding protein (TC 3.A.1); hisY (RUMGNA_00303): Histidine ABC transporter, permease protein; hisZ (RUMGNA_00304): Histidine ABC transporter, ATP-binding protein.
